Tumor suppressor molecules signaling
Reactive Oxygen Species, Superoxide Dimutases, and PTEN-p53-AKT-MDM2 Signaling Loop Network in Mesenchymal Stem/Stromal Cells Regulation. Satoru Matsuda, et al. Cells. 2018 May;7(5):36. PMC5981260, F2

Schematic representation of the integrative model of tumor suppressor molecules signaling, including phosphatase and tensin homolog deleted on chromosome 10 (PTEN) and p53 in response to the extracellular growth factor stimulation and/or oxidative stress. Typical examples of molecules known to act on the DNA damage response and cell proliferation or cell cycle progression via the regulatory intracellular pathway are shown. Note that some critical signaling has been omitted for clarity.

Text mining of the figure suggests these Homo sapiens genes: PTEN, MDM2, GSK3B, ATR, ATM, BRCA1, MAF
